Tyrosine metabolism in an organism that the file does not name
Subsystem of OptFlux repository model iCM925, a genome-scale metabolic model of an organism that the file does not name. It holds 2 reactions and 2 genes.

- h2o + hydcarrbmetmucsa + nad <=> cmethydmuc + nadh in the cytoplasm. CMHMSADH, encoded by Cbei_0674.
- cmethydmuc => h + opet in the cytoplasm. 5C2HI, encoded by Cbei_4954.

Genes: Cbei_4954, Cbei_0674